Left side:
- N(6)-methyl-ATP [N6-methyl-ATP(4−)]: CHEBI:172873; formula C11H14N5O13P3, charge -4; SMILES CNc1ncnc2c1ncn2[C@@H]1O[C@H](COP(=O)([O-])OP(=O)([O-])OP(=O)([O-])[O-])[C@@H](O)[C@H]1O
- H2O [water]: CHEBI:15377; formula H2O, charge 0; SMILES O
Right side:
- N(6)-methyl-AMP [N6-methyl-AMP(2−)]: CHEBI:144842; formula C11H14N5O7P, charge -2; SMILES CNc1ncnc2c1ncn2[C@@H]1O[C@H](COP(=O)([O-])[O-])[C@@H](O)[C@H]1O
- diphosphate [diphosphate(3−)]: CHEBI:33019; formula HO7P2, charge -3; SMILES O=P([O-])([O-])OP(=O)([O-])O
- H(+) [hydron]: CHEBI:15378; formula H, charge 1; SMILES [H+]
Reaction SMILES (left to right): CNC1=NC=NC2=C1N=CN2[C@@H]1O[C@H](COP(=O)([O-])OP(=O)([O-])OP(=O)([O-])[O-])[C@@H](O)[C@H]1O.[H]O[H]>>CNC1=NC=NC2=C1N=CN2[C@@H]1O[C@H](COP(=O)([O-])[O-])[C@@H](O)[C@H]1O.O=P([O-])([O-])OP(=O)([O-])O.[H+]
Status: approved, chemically balanced.

Enzymes curated in Swiss-Prot (5 proteins, 5 organisms):
- Homo sapiens (Human): NUDT1, Oxidized purine nucleoside triphosphate hydrolase (P36639; physiological direction left-to-right; experimental; PMID:32144205)
- Canis lupus familiaris (Dog) (Canis familiaris): NUDT1, Oxidized purine nucleoside triphosphate hydrolase (F1P963; physiological direction left-to-right; by similarity)
- Danio rerio (Zebrafish) (Brachydanio rerio): nudt1, Oxidized purine nucleoside triphosphate hydrolase (Q7ZWC3; physiological direction left-to-right; by similarity)
- Mus musculus (Mouse): Nudt1, Oxidized purine nucleoside triphosphate hydrolase (P53368; physiological direction left-to-right; by similarity)
- Rattus norvegicus (Rat): Nudt1, Oxidized purine nucleoside triphosphate hydrolase (P53369; physiological direction left-to-right; by similarity)

Literature: PMID:32144205

These participants make up RHEA:67608: N(6)-methyl-ATP + H2O = N(6)-methyl-AMP + diphosphate + H(+)
Gene Ontology function: GO:0106431 N6-methyl-(d)ATP hydrolase activity
Cross-references: Reactome R-HSA-9731632.3
